His_leader regulon
Proteus mirabilis HI4320, RegPrecise 3

Biological process: Histidine biosynthesis
Regulator family: RF00514
Regulog: His_leader - Enterobacteriales
Regulator type: RNA regulatory element
Size: 8 genes in 1 operons
Method: comparative genomics reconstruction; positions are relative to the first gene's start codon

Regulated operons:
- hisG-hisD-hisC-hisB-hisH-hisA-hisF-hisI. Element: ACCATCATCACCATC... at -177 (score 101.7). Genes: hisG (PMI0665): ATP phosphoribosyltransferase (EC 2.4.2.17); hisD (PMI0664): Histidinol dehydrogenase (EC 1.1.1.23); hisC (PMI0663): Histidinol-phosphate aminotransferase (EC 2.6.1.9); hisB (PMI0662): Histidinol-phosphatase (EC 3.1.3.15) / Imidazoleglycerol-phosphate dehydratase (EC 4.2.1.19); hisH (PMI0661): Imidazole glycerol phosphate synthase amidotransferase subunit (EC 2.4.2.-); hisA (PMI0660): Phosphoribosylformimino-5-aminoimidazole carboxamide ribotide isomerase (EC 5.3.1.16); hisF (PMI0659): Imidazole glycerol phosphate synthase cyclase subunit (EC 4.1.3.-); hisI (PMI0658): Phosphoribosyl-AMP cyclohydrolase (EC 3.5.4.19) / Phosphoribosyl-ATP pyrophosphatase (EC 3.6.1.31).
